This figure illustrates the distinct mechanisms by which various oncolytic viruses modulate the glioblastoma (GBM) microenvironment in vivo
Oncolytic Therapies for Glioblastoma: Advances, Challenges, and Future Perspectives. Omar Alomari, et al. Cancers (Basel). 2025 Aug;17(15). PMC12346333, F2

This figure illustrates the distinct mechanisms by which various oncolytic viruses modulate the glioblastoma (GBM) microenvironment in vivo. (A) Adenovirus (ICOVIR17) promotes extracellular matrix degradation and T-cell recruitment, reducing tumor burden. (B) Herpes simplex virus (HSV-P10) downregulates the AKT/IL-6/STAT3 pathway, sensitizing GBM cells to radiotherapy. (C) Reovirus selectively replicates in RAS-activated tumor cells by suppressing PKR, activating NK cells, CD8+ T cells, macrophages, and dendritic cells. (D) Measles virus infects CD46-high tumor cells, releasing PAMPs and enhancing phagocytosis by dendritic cells, particularly promoting maturation. Viruses are delivered intratumorally or systemically in GBM-bearing mice in all models, offering insight into their therapeutic and immunomodulatory potential. [Created with BioRender.com]
